Organism: Pediococcus pentosaceus (strain ATCC 25745 / CCUG 21536 / LMG 10740 / 183-1w)

Sub-pathway: sn-glycerol 3-phosphate from glycerol
Step 1 of 1: Glycerol kinase, gene glpK (PEPE_1623), UniProt Q03DS8, EC 2.7.1.30
  glycerol + ATP = sn-glycerol 3-phosphate + ADP + H(+) [RHEA:21644]
  Regulation: Activated by phosphorylation and inhibited by fructose 1,6-bisphosphate (FBP).
  Function: Key enzyme in the regulation of glycerol uptake and metabolism. Catalyzes the phosphorylation of glycerol to yield sn-glycerol 3-phosphate.
  Evidence for the pathway: by sequence model

Pathway: glycerol degradation via glycerol kinase pathway (polyol metabolism) in Pediococcus pentosaceus (strain ATCC 25745 / CCUG 21536 / LMG 10740 / 183-1w).
